Pathway figure: Focal adhesion pathway (A) and HIF-1 signaling pathway (B) altered in a CRC
Paper: Quantitative proteomic profiling of tumor-associated vascular endothelial cells in colorectal cancer. Guoqiang Wang, et al. Biol Open. 2019 May 15;8(5):bio042838. PMC6550088, Fig. 2
Automatic matches of the figure's words to Homo sapiens gene names (unchecked): VASP, ITGA6, PPP1CA, CDC42, PTK2, ILK, PTEN, MYL12A, RAP1A, LAMB1, ZYX, VCL, DOCK1, FLNA, MAFK, SHE, SON, BAD, TH, ENO1, LDHA, PGK1, ELOB, GAPDH, CUL2, AR, RPS8

Caption: Focal adhesion pathway (A) and HIF-1 signaling pathway (B) altered in a CRC. Green rectangles with a red mark indicate the identified proteins. Green rectangles without a red mark indicate species-specific enzymes. White rectangles indicate reference pathway. The solid line indicates molecular interaction. The dashed line indicates indirect effect. The pathway node in the right panel corresponds to the red marked node in the left diagram. ID number is the Swiss-Prot accession number. Ratio (T/N)=Ratio of TVECs to controls.
